pyrimidine operon attenuation protein / uracil phosphoribosyltransferase
KEGG ortholog K02825
Symbol: pyrR
EC: 2.4.2.9

[Reactions catalysed]
UMP + Diphosphate <=> Uracil + 5-Phospho-alpha-D-ribose 1-diphosphate (R00966)

[Pathways]
Pyrimidine metabolism (map00240)
Metabolic pathways (map01100)
Nucleotide metabolism (map01232)

[Functional classification]
KEGG Orthology (KO) > Brite Hierarchies > Protein families: genetic information processing > Transcription factors
Enzymes > 2. Transferases > 2.4  Glycosyltransferases > 2.4.2  Pentosyltransferases > 2.4.2.9  uracil phosphoribosyltransferase
Transcription factors > Prokaryotic type > Other transcription factors > Others

[Genes in model organisms]
Bacillus subtilis subsp. subtilis 168: pyrR
Mycobacterium tuberculosis H37Rv: pyrR
Pseudomonas aeruginosa PAO1: pyrR
Synechocystis sp. PCC 6803: pyrR

[Cross-references]
COG: COG2065
GO: 0004845

[References]
Ghim SY et al. The Enterococcus faecalis pyr operon is regulated by autogenous transcriptional attenuation at a single site in the 5' leader. J Bacteriol 181:1324-9 (1999) PMID:9973361
